ethylene glycol monopropyl ether
Xenopus laevis, Comparative Toxicogenomics Database, MeSH C043618

Ethylene glycol monopropyl ether binds to protein:
- AR, PGR (PMID 29205417)

Effects on cell and tissue processes:
- ethylene glycol monopropyl ether inhibits the reaction [Androstenedione results in increased oocyte maturation], in Oocytes (PMID 29205417)
- ethylene glycol monopropyl ether inhibits the reaction [Progesterone results in increased oocyte maturation], in Oocytes (PMID 29205417)
